Organism: Homo sapiens
Source: PhosphoSitePlus kinase-substrate dataset
Notation: residue and position, then seven residues on each side, with modifiable residues in lower case

Substrates (7):
- YBX1 (Y-box binding protein 1): T89 EDVFVHQtAIkkNNP in CSD (in vivo and in vitro); S209 YGrrPQysNPPVQGE (in vivo and in vitro)
- GPSM2 (G protein signaling modulator 2): T457 LKGKKYKtNsstkVL (in vivo and in vitro)
- JUN (Jun proto-oncogene, AP-1 transcription factor subunit): S73 VGLLkLAsPELERLI in Jun (in vivo and in vitro); S63 kNsDLLtsPDVGLLk in Jun (in vivo and in vitro)
- ULK1 (unc-51 like autophagy activating kinase 1): S469 IRRsGstsPLGFARA (in vivo and in vitro); S533 AEMrGGRsPRPGssA (in vivo and in vitro); S495 GVLARKMsLGGGRPY (in vivo and in vitro)
- TP53RK (TP53 regulating kinase): S250 RLRGRKRsMVG____ (in vivo and in vitro)
- PRDX1 (peroxiredoxin 1): S32 QFkDIsLsDykGkYV in AhpC-TSA (in vivo and in vitro)
- H3C1 (H3 clustered histone 1): S10 tkQtArkstGGkAPr in Histone (in vivo and in vitro)

Kinase: PBK (PDZ binding kinase)
